# Guanine nucleotide-binding protein G(q) subunit alpha (gene GNAQ, UniProt P50148, HMDBP02022, locus 9q21); also called Guanine nucleotide-binding protein alpha-q

Organism: Homo sapiens
Type: enzyme
EC: 3.6.5.-
General function: Involved in signal transducer activity
Specific function: Guanine nucleotide-binding proteins (G proteins) are involved as modulators or transducers in various transmembrane signaling systems
Domains: G-alpha (PF00503)

## Associated metabolites
Guanine; Guanosine triphosphate; Guanosine diphosphate; Guanosine monophosphate

## Pathways
Acrivastine H1-Antihistamine Action (SMP59881); Activation of PKC through G protein coupled receptor (SMP00749); Alcaftadine H1-Antihistamine Action (SMP62881); Alimemazine H1-Antihistamine Action (SMP59689); Antazoline H1-Antihistamine Action (SMP57584); Astemizole H1-Antihistamine Action (SMP59897); Azatadine H1-Antihistamine Action (SMP59865); Azelastine H1-Antihistamine Action (SMP60741); Bamipine H1-Antihistamine Action (SMP62882); Bepotastine H1-Antihistamine Action (SMP60058); Betahistine H1-Antihistamine Action (SMP60744); Bilastine H1-Antihistamine Action (SMP60170); Bromodiphenhydramine H1-Antihistamine Action (SMP58813); Brompheniramine H1-Antihistamine Action (SMP57579); Buclizine H1-Antihistamine Action (SMP58964); Carbinoxamine H1-Antihistamine Action (SMP58797); Cetirizine H1-Antihistamine Action (SMP59058); Chlorcyclizine H1-Antihistamine Action (SMP58931); Chloropyramine H1-Antihistamine Action (SMP57585); Chlorphenamine H1-Antihistamine Action (SMP56661); Chlorphenoxamine H1-Antihistamine Action (SMP58903); Cinnarizine H1-Antihistamine Action (SMP59110); Clemastine H1-Antihistamine Action (SMP58891); Clocinizine H1-Antihistamine Action (SMP62788); Cyclizine H1-Antihistamine Action (SMP58923); Cyproheptadine H1-Antihistamine Action (SMP59694); Deptropine H1-Antihistamine Action (SMP62883); Desloratadine H1-Antihistamine Action (SMP60201); Dexbrompheniramine H1-Antihistamine Action (SMP57580); Dexchlorpheniramine H1-Antihistamine Action (SMP56811); Dimetindene H1-Antihistamine Action (SMP57582); Diphenhydramine H1-Antihistamine Action (SMP58785); Diphenylpyraline H1-Antihistamine Action (SMP58908); Doxepin H1-Antihistamine Action (SMP59872); Doxylamine H1-Antihistamine Action (SMP58803); Ebastine H1-Antihistamine Action (SMP60204); Embramine H1-Antihistamine Action (SMP62622); Emedastine H1-Antihistamine Action (SMP61040); Epinastine H1-Antihistamine Action (SMP61191); Fenethazine H1-Antihistamine Action (SMP59707); Fexofenadine H1-Antihistamine Action (SMP60218); Flunarizine H1-Antihistamine Action (SMP61047); Histamine H1 Receptor Activation (SMP63452); Histapyrrodine H1-Antihistamine Action (SMP58732); Homochlorcyclizine H1-Antihistamine Action (SMP62795); Hydroxyethylpromethazine H1-Antihistamine Action (SMP59710); Hydroxyzine H1-Antihistamine Action (SMP58936); Isothipendyl H1-Antihistamine Action (SMP59716); Ketotifen H1-Antihistamine Action (SMP59868); Latrepirdine H1-Antihistamine Action (SMP62623); Levocabastine H1-Antihistamine Action (SMP60224); Levocetirizine H1-Antihistamine Action (SMP59114); Loratadine H1-Antihistamine Action (SMP60195); Mebhydrolin H1-Antihistamine Action (SMP61052); Meclizine H1-Antihistamine Action (SMP58956); Mepyramine H1-Antihistamine Action (SMP57583); Mequitazine H1-Antihistamine Action (SMP59720); Methapyrilene H1-Antihistamine Action (SMP58741); Methdilazine H1-Antihistamine Action (SMP59730); Mirtazapine H1-Antihistamine Action (SMP62885); Mizolastine H1-Antihistamine Action (SMP60230); Olopatadine H1-Antihistamine Action (SMP60740); Orphenadrine H1-Antihistamine Action (SMP58808); Oxatomide H1-Antihistamine Action (SMP59044); Oxomemazine H1-Antihistamine Action (SMP59738); Phenbenzamine H1-Antihistamine Action (SMP59702); Phenindamine H1-Antihistamine Action (SMP61190); Pheniramine H1-Antihistamine Action (SMP56662); Phenyltoloxamine H1-Antihistamine Action (SMP58916); Pimethixene H1-Antihistamine Action (SMP62886); Promethazine H1-Antihistamine Action (SMP59211); Propiomazine H1-Antihistamine Action (SMP62625); Pyrrobutamine H1-Antihistamine Action (SMP62887); Quetiapine H1-Antihistamine Action (SMP62884); Quifenadine H1-Antihistamine Action (SMP60743); Rupatadine H1-Antihistamine Action (SMP60235); Talastine H1-Antihistamine Action (SMP57586); Temelastine H1-Antihistamine Action (SMP62880); Terfenadine H1-Antihistamine Action (SMP60208); Thenalidine H1-Antihistamine Action (SMP62894); Thenyldiamine H1-Antihistamine Action (SMP62624); Thiazinamium H1-Antihistamine Action (SMP60742); Thonzylamine H1-Antihistamine Action (SMP58769); Tolpropamine H1-Antihistamine Action (SMP62621); Tripelennamine H1-Antihistamine Action (SMP57587); Triprolidine H1-Antihistamine Action (SMP57581); Tritoqualine H1-Antihistamine Action (SMP62895)

## Gene Ontology
Function: purine nucleotide binding; guanyl nucleotide binding; guanyl ribonucleotide binding; gtp binding; molecular transducer activity; signal transducer activity; nucleotide binding; binding
Process: regulation of biological process; biological regulation; protein amino acid adp-ribosylation; metabolic process; macromolecule modification; macromolecule metabolic process; signal transduction; regulation of cellular process; protein modification process; signaling; signaling pathway; cell surface receptor linked signaling pathway; g-protein coupled receptor protein signaling pathway; post-translational protein modification

## References
PMID 15489334, PMID 19608861, PMID 15164053, PMID 12193606, PMID 8825633, PMID 8664309, PMID 8836152, PMID 9700850, PMID 1333286, PMID 7492305, PMID 18672896